# trehalose-6-phosphate hydrolase
KEGG ortholog K01226
Symbol: treC
EC: 3.2.1.93

Reactions catalysed:
- H2O + alpha,alpha'-Trehalose 6-phosphate <=> D-Glucose + D-Glucose 6-phosphate (R00837)
- H2O + Trehalose 6-phosphate <=> D-Glucose + D-Glucose 6-phosphate (R06113)

Pathways:
- Starch and sucrose metabolism (map00500)
- Metabolic pathways (map01100)

Functional classification:
- Enzymes > 3. Hydrolases > 3.2  Glycosylases > 3.2.1  Glycosidases, i.e. enzymes that hydrolyse O- and S-glycosyl compounds > 3.2.1.93  alpha,alpha-phosphotrehalase

Genes in model organisms:
- Escherichia coli K-12 MG1655: treC
- Bacillus subtilis subsp. subtilis 168: treA

Cross-references:
- COG: COG0366
- GO: 0008788
- CAZy: GH13

References:
- Rimmele M and Boos W. Trehalose-6-phosphate hydrolase of Escherichia coli. J Bacteriol 176:5654-64 (1994) PMID:8083158
